Metabotropic glutamate receptor 8 (gene GRM8, UniProt O00222, HMDBP10860, locus 7q31.3-q32.1); also called mGluR8

Organism: Homo sapiens
Location: Cell membrane; Multi-pass membrane protein
General function: Involved in G-protein coupled receptor activity
Specific function: Receptor for glutamate. The activity of this receptor is mediated by a G-protein that inhibits adenylate cyclase activity
Domains: ANF_receptor (PF01094), 7tm_3 (PF00003), NCD3G (PF07562)

Associated metabolites:
L-Glutamic acid (PMID 17360958, 16957773)

Gene Ontology:
Component: integral to membrane; intrinsic to membrane; membrane part; cell part
Function: molecular transducer activity; g-protein coupled receptor activity; transmembrane receptor activity; signal transducer activity; receptor activity
Process: signaling pathway; cell surface receptor linked signaling pathway; g-protein coupled receptor protein signaling pathway; signaling

References:
PMID 15489334, PMID 12853948, PMID 9299241, PMID 9473604, PMID 10216218